Reaction: S-ureidoglycine (MNXM1094428) + H2O (WATER) = NH4(+) (MNXM729302) + (S)-ureidoglycolate (MNXM733673)
Not balanced or not checked.
Compounds:
- S-ureidoglycine (MNXM1094428; biggM:urdgci)
- H2O (WATER; mnx:WATER), H2O, charge 0, SMILES [H]O[H]
- NH4(+) (MNXM729302; chebi:28938), H4N, charge 1, SMILES [H][N+]([H])([H])[H]
- (S)-ureidoglycolate (MNXM733673; chebi:57296), C3H5N2O4, charge -1, SMILES NC(=O)N[C@@H](O)C(=O)[O-]

The same reaction in each source database:
- BiGG: Ammonium + (-)-Ureidoglycolate = H2O H2O + S-ureidoglycine

Names: Ureidoglycine aminohydrolase

Source identifiers: BiGG UGCIAMH
MetaNetX MNXR163211
